Organism: Desulfovibrio vulgaris Hildenborough
Source: RegPrecise 3
Regulator type: Transcription factor
Regulation mode: activator
Size: 6 genes in 2 operons
Method: comparative genomics reconstruction; positions are relative to the first gene's start codon

Regulated operons:
- DVU2105-DVU2104-DVU2103. Site: GGGCGCATTTTGCGCCC at -137 (score 6). Genes: DVU2105: Major ampullate spidroin; DVU2104: MinD superfamily P-loop ATPase containing an inserted ferredoxin domain; DVU2103: MinD superfamily P-loop ATPase containing an inserted ferredoxin domain.
- null-DVU2108-mrp. Sites: GGGCGTGTTTTGCGCCC at -160 (score 5.7); AGGCGCATTTTACGCCC at -129 (score 5.8). Genes: null: hypothetical protein; DVU2108: Dinitrogenase iron-molybdenum cofactor biosynthesis protein; mrp (DVU2109): Mrp protein (mrp).

Regulon: DVU2106 regulon
Biological process: Nitrogen fixation
Regulator family: Fis
Regulator locus tag: DVU2106
Regulog: DVU2106 - Desulfovibrionales
